3-methylbut-2-enoyl-CoA(4-)
Type: small molecule
Organism: Homo sapiens
Identifier: CHEBI:57344

Curated causal relations that act on it:
- Methylcrotonyl-CoA carboxylase complex (complex: MCCC2, MCCC1) down-regulates the quantity of 3-methylbut-2-enoyl-CoA(4-) (small molecule) by chemical modification.
  Evidence (PMID 17360195; Homo sapiens): The current study reports the use of baculovirus system to express functionally active human recombinant 3-methylcrotonyl-CoA carboxylase (MCCC), a heteromultimeric complex that is composed of alpha and beta subunits which are encoded by distinct genes. 3-Methylcrotonyl-CoA carboxylase (MCCC; EC 6.4.1.4)1 is a mitochondrial enzyme that catalyzes the conversion of 3-methylcrotonyl-CoA to 3-methylglutaconyl-CoA, a critical step for leucine and isovaleric acid catabolism in species including mammals, plants and bacteria